YPL229W (SGD:S000006150)
GO-CAM causal activity model. Organism: Saccharomyces cerevisiae S288C.

Annotated activities:
- YPL229W has no recorded molecular function [no data found: GO_REF:0000015]
- YPL229W has no recorded biological process [no data found: GO_REF:0000015]
Other statements:
- YPL229W (located in cytoplasm) [high throughput direct assay: PMID 14562095]